iYS854: Intracellular demand
Organism: Staphylococcus aureus subsp. aureus USA300_TCH1516
4 reactions.

Boundary reactions, cytosol, leaves the system: 4-Hydroxy-benzyl alcohol; 5'-deoxyribose; S-Adenosyl-4-methylthio-2-oxobutanoate; S-Adenosyl-L-homocysteine.